ERG (v-ets erythroblastosis virus E26 oncogene homolog (avian))
Signalling relations curated in SPIKE. Organism: Homo sapiens.

Member of: ETS TFs (family)
Downstream: ERG activates (+) WNT11 by transcription regulation [Mochmann 2011, PMID 21242973]
Interacts with: SETDB1 (Y2H) [PMID 17145710]; CDC73 (Y2H) [PMID 16169070]; RHOH (Y2H) [PMID 16169070]